Pathway figure: VD3 is metabolized to 25(OH)D3 and 1,25(OH)2D3 by the classical pathway or to 20S(OH)D3 and 20S,23(OH)2D3 by CYP11A1
Paper: Synthesis and Biological Evaluation of Vitamin D3 Metabolite 20S,23S-Dihydroxyvitamin D3 and Its 23R Epimer. Zongtao Lin, et al. J Med Chem. ;59(10):5102-5108. PMC5330258, F1
Possible Homo sapiens genes, matched automatically to the figure's text: CYP11A1, CYP2R1, CYP27A1, CYP27B1
Possible Mus musculus genes, matched automatically to the figure's text: H23, Cyp11a1, Cyp2r1, Cyp27a1, Cyp27b1, oh, 20S
